Organism: Homo sapiens

Complexes listed under this subunit:
1. RAD51L3-XRCC2 complex: XRCC2, [this subunit] [CORUM, Compleat, hu.MAP2; PMID 10871607]

Subunit: RAD51D